Organism: Bos taurus
Type: enzyme
General function: Involved in cation:chloride symporter activity

Associated metabolites:
Chlorine; Sodium

Protein: Na-K-Cl cotransporter (UniProt O18978, BMDBP01862)